Organism: Mus musculus
Source: PhosphoSitePlus regulatory sites

Modified sites with a known effect (1):
- T50 phosphorylation: QLPVLDKtKFLVPDH | domain ATG8 | process: autophagy, induced | note: induces fusion of autophagosomes with lysosomes and autophagy-mediated pathogen clearance | PMID 25544559

Protein: Map1lc3b (microtubule-associated protein 1 light chain 3 beta)
Protein type: Autophagy; Microtubule-binding; Ubiquitin-like modifier; Vesicle
UniProt: Q9CQV6
